Organism: Bos taurus
Type: enzyme
EC: 1.6.2.2
General function: Coenzyme transport and metabolism
Specific function: NADH-cytochrome b5 reductase involved in endoplasmic reticulum stress response pathway. Plays a critical role in protecting pancreatic beta-cells against oxidant stress, possibly by protecting the cell from excess buildup of reactive oxygen species (ROS) (By similarity).

Associated metabolites:
Iron; NAD; FAD; NADH; Heme

Protein: Cytochrome b5 reductase 4 (gene CYB5R4, UniProt Q32LH7, BMDBP00066)